MNXR153175: reaction in the MetaNetX namespace

Reaction: Coenzyme F390 (guanosine) + H2O = GMP + Coenzyme ferredoxin 420-2 (oxidized)
Not balanced or not checked.
Compounds:
- Coenzyme F390 (guanosine) (MNXM1101263; biggM:f390g)
- H2O (WATER; mnx:WATER), H2O, charge 0, SMILES [H]O[H]
- GMP (MNXM1101285; chebi:58115), C10H12N5O8P, charge -2, SMILES NC1=NC2=C(N=CN2[C@@H]2O[C@H](COP(=O)([O-])[O-])[C@@H](O)[C@H]2O)C(=O)N1
- Coenzyme ferredoxin 420-2 (oxidized) (MNXM735034; biggM:f420_2)

The same reaction in each source database:
- BiGG CF3Hg: GMP C10H12N5O8P + H+ + Coenzyme ferredoxin 420-2 (oxidized) = H2O H2O + Coenzyme F390 (guanosine)
